Ortholog: SUN domain-containing protein 3
KEGG ortholog K21874
Symbol: SUN3

## Genes in model organisms
- Homo sapiens (human): SUN3
- Rattus norvegicus (rat): Sun3
